EGF receptor (EGFR) trafficking pathways and associated outcomes
EGF receptor trafficking: consequences for signaling and cancer. Alejandra Tomas, et al. Trends Cell Biol. 2014 Jan;24(1):26-34. PMC3884125, F1

EGF receptor (EGFR) trafficking pathways and associated outcomes. Activated cell-surface EGFRs are internalized and sorted at the early endosome. The fate of the receptor has important consequences for biological cell outputs, with the recycling pathway favoring cell proliferation (depicted green), although the degradative pathway via ESCRT (endosomal sorting complex required for transport)-mediated sorting within multivesicular bodies (MVBs)/lysosomes correlates with normal cellular homeostasis (depicted in blue). Atypical trafficking pathways to the nucleus and mitochondria have also been described and are proposed to favor survival, but the transport mechanisms are not well established. Exposure to stress leads to the removal of the receptor from the cell surface, and this has been proposed to potentiate cell death (depicted in red). Conversely, stress-activated receptor might also be recycled, thereby promoting cell survival and/or proliferation.
